ABCB11 (Homo sapiens): relations recorded in Recon X
The pairs below are inferred automatically from reactions and complexes. Any citations are for those, not for the pair itself.

ABCB11 catalyses a step that follows the step catalysed by ACOT6 [PMID 9738950, 9806540, 9813153, 10817395, 10944470, 11454857 and 1 more]; ACP2 [PMID 3741411, 6884990, 9738950, 9806540, 9813153, 10884298 and 3 more]; ACP3 [PMID 3741411, 6884990, 9738950, 9806540, 9813153, 10884298 and 3 more]; ACP5 [PMID 3741411, 6884990, 9738950, 9806540, 9813153, 10884298 and 3 more]; ACP6 [PMID 3741411, 6884990, 9738950, 9806540, 9813153, 10884298 and 3 more]; ALPG [PMID 3741411, 6884990, 9738950, 9806540, 9813153, 10884298 and 3 more]; ALPI [PMID 3741411, 6884990, 9738950, 9806540, 9813153, 10884298 and 3 more]; ALPL [PMID 3741411, 6884990, 9738950, 9806540, 9813153, 10884298 and 3 more]; ALPP [PMID 3741411, 6884990, 9738950, 9806540, 9813153, 10884298 and 3 more]; BAAT [PMID 2037576, 8034703, 9738950, 9806540, 9813153, 10817395 and 9 more]; ENPP1 [PMID 3741411, 6884990, 9738950, 9806540, 9813153, 10884298 and 3 more]; NUDT12 [PMID 3741411, 6884990, 9738950, 9806540, 9813153, 10884298 and 3 more]; SLC10A2 [PMID 6469982, 7592981, 8132774, 9109432, 9738950, 9806540 and 3 more]; SLC7A9 [PMID 9738950, 9806540, 9813153, 11076394, 11076396, 14579113]; SLCO1A2 [PMID 9007731, 9334206, 9738950, 9806540, 9813153, 12507753]; SLCO1B1 [PMID 9007731, 9334206, 9738950, 9806540, 9813153, 12507753]; SLCO4A1 [PMID 9007731, 9334206, 9738950, 9806540, 9813153, 12507753].
ABCB11 catalyses a step that precedes the step catalysed by SLC10A2 [PMID 6469982, 7592981, 8132774, 9109432, 9738950, 9806540 and 3 more]; SLC7A9 [PMID 9738950, 9806540, 9813153, 11076394, 11076396, 14579113]; SLCO1A2 [PMID 9007731, 9334206, 9738950, 9806540, 9813153, 12507753]; SLCO1B1 [PMID 9007731, 9334206, 9738950, 9806540, 9813153, 12507753]; SLCO4A1 [PMID 9007731, 9334206, 9738950, 9806540, 9813153, 12507753].
ABCB11 controls transport of the chemical cholate [PMID 9738950, 9806540, 9813153]; glycocholate [PMID 9738950, 9806540, 9813153, 12404239, 12404240, 14699511 and 1 more]; taurocholate [PMID 9738950, 9806540, 9813153, 12404239, 12404240, 14699511 and 1 more].